Fatty acid biosynthesis (decanoic acid; c10:0) in Acinetobacter baumannii ATCC 19606 = CIP 70.34 = JCM 6841
Subsystem of Curated model of A. baumannii ATCC 19606 (BioModels MODEL2406250008), a genome-scale metabolic model of Acinetobacter baumannii ATCC 19606 = CIP 70.34 = JCM 6841. It holds 1 reaction and 8 genes.

1. synthesis of decanoyl-[acyl-carrier protein], EC 1.1.1.100, 1.3.1.9, 2.3.1.41, 2.3.1.180, 4.2.1.-
   Acetyl-[acyl-carrier protein] + 4 Malonyl-[acyl-carrier protein] + 8 NADPH => 8 NADP+ + Decanoyl-[acp] + 4 CO2 + 4 Acyl-carrier protein  (cytoplasm)
   Genes: PROKKA_03462 and PROKKA_00604 and (PROKKA_03267 or PROKKA_02588 or PROKKA_02772 or PROKKA_00377) and PROKKA_00091 and PROKKA_02657

Genes: PROKKA_03462, PROKKA_00604, PROKKA_03267, PROKKA_02588, PROKKA_02772, PROKKA_00377, PROKKA_00091, PROKKA_02657